Organism: Corynebacterium diphtheriae NCTC 13129
Source: RegPrecise 3
Regulator type: Transcription factor
Regulation mode: repressor
Size: 6 genes in 4 operons
Method: comparative genomics reconstruction; positions are relative to the first gene's start codon

Regulated operons:
- bioW-bioF. Site: ATTGAACACTGTTTAAC at -20 (score 5.4). Genes: bioW (DIP1381): pimeloyl-CoA synthetase; bioF (DIP1382): 8-amino-7-oxononanoate synthase.
- bioB. Sites: ATTGAAAGGTGTTCAAT at -24 (score 5.4); ATTGAACACAGTTCAGG at 11 (score 5.4). Genes: bioB (DIP1124): biotin synthase.
- bioA-bioD. Sites: ATTGAACGCTGTTCAAT at -103 (score 6); ATTAAACGGTGTTCAAT at -26 (score 5.6). Genes: bioA (DIP1191): adenosylmethionine-8-amino-7-oxononanoate aminotransferase; bioD (DIP1192): dethiobiotin synthetase.
- bioB2. Site: ATTAAACACCGTTCAAT at -15 (score 5.6). Genes: bioB2 (DIP0105): biotin synthase.

Regulon: BioQ regulon
Biological process: Biotin biosynthesis
Effector: Biotin
Regulator family: TetR
Regulator locus tag: DIP1571
Regulog: BioQ - Actinomycetales
